Operon: ygeG
Species: Escherichia coli K-12 MG1655
Database: RegulonDB 14.5
Location: 2991268-2991759, forward strand
Promoter sequences: the transcription start is the capital letter

Genes in order:
1. ygeG (b2851): TPR repeat-containing putative chaperone YgeG

Transcription units:
- ygeG; repressed by Nac. Weak evidence.
